MNXR180952: O-Succinyl-L-homoserine succinate-lyase (adding cysteine), cytosol

Reaction: succinate + Selenocystathionine = L-selenocysteine + O-succinyl-L-homoserine
Not balanced or not checked.

The same reaction in each source database:
- ModelSEED rxn35489 (O-Succinyl-L-homoserine succinate-lyase (adding cysteine), cytosol; O-Succinyl-L-homoserine succinate-lyase (adding cysteine); R_SUCHMSSELCYSL): O-Succinyl-L-homoserine + Selenocysteine = Succinate + Selenocystathionine
- ModelSEED rxn35490 (O-Succinyl-L-homoserine succinate-lyase (adding cysteine), chloroplast; O-Succinyl-L-homoserine succinate-lyase (adding cysteine); R_SUCHMSSELCYSLh): O-Succinyl-L-homoserine + Selenocysteine = Succinate + Selenocystathionine
